Pathway: tRNA modification
Organism: Escherichia coli (strain ATCC 8739 / DSM 1576 / NBRC 3972 / NCIMB 8545 / WDCM 00012 / Crooks)

Class: tRNA modification

Member: tRNA-cytidine(32) 2-sulfurtransferase, gene ttcA (EcolC_2281), UniProt B1ISR7, EC 2.8.1.-
  cytidine(32) in tRNA + S-sulfanyl-L-cysteinyl-[cysteine desulfurase] + AH2 + ATP => 2-thiocytidine(32) in tRNA + L-cysteinyl-[cysteine desulfurase] + A + AMP + diphosphate + H(+) [RHEA:57048]
  Cofactors: Mg(2+), [4Fe-4S] cluster
  Location: Cytoplasm
  Evidence for the pathway: by sequence model
Member: Sulfur carrier protein TusA, gene tusA (EcolC_0246), UniProt B1J0G0
  Location: Cytoplasm
  Function: Sulfur carrier protein involved in sulfur trafficking in the cell. Part of a sulfur-relay system required for 2-thiolation during synthesis of 2-thiouridine of the modified wobble base 5-methylaminomethyl-2-thiouridine (mnm(5)s(2)U) in tRNA. Interacts with IscS and stimulates its cysteine desulfurase activity. Accepts an activated sulfur from IscS, which is then transferred to TusD, and thus determines the direction of sulfur flow from IscS to 2-thiouridine formation. Also appears to be involved in sulfur transfer for the biosynthesis of molybdopterin.
  Evidence for the pathway: by sequence model
